Ocaperidone (USAN)
KEGG drug D02675

[Properties]
Formula: C24H25FN4O2
Exact mass: 420.1962
Mol weight: 420.48

[Efficacy]
Antipsychotic

[Targets]
DRD2
HTR2

[Pathways of the targets]
Neuroactive ligand-receptor interaction (hsa04080)
Serotonergic synapse (hsa04726)
Dopaminergic synapse (hsa04728)

[Classification]
Target-based classification of drugs > G Protein-coupled receptors > Rhodopsin family > Dopamine > DRD2
Target-based classification of drugs > G Protein-coupled receptors > Rhodopsin family > Serotonin > HTR2

[Comment]
Risperidone derivative

[Cross-references]
CAS: 129029-23-8
PubChem: 17396844
ChEBI: 188525
LigandBox: D02675
NIKKAJI: J458.187C
